PRDM16 acts as a key chromatin adapter that mediates differentiation of brown adipocytes (Human).
GO-CAM causal activity model. Organism: Homo sapiens.
Gene products: EHMT1, MED1, PPARG, PRDM16

Activities in causal order:
1. nuclear receptor activity, enabled by PPARG [GO_REF:0000024]
   input: PRDM16 [GO_REF:0000024]
   occurs in: nucleus [GO_REF:0000024]
   part of: fat cell differentiation [GO_REF:0000024]
   small-molecule activator (+): 15-deoxy-Delta(12,14)-prostaglandin J2(1-)
   directly positively regulates (+) step 4 (PRDM16 transcription corepressor activity) [GO_REF:0000024]; step 2 (PRDM16 transcription coactivator activity) [GO_REF:0000024]
2. transcription coactivator activity, enabled by PRDM16 [GO_REF:0000024]
   input: MED1 [GO_REF:0000024]
   occurs in: chromatin [GO_REF:0000024]
   part of: protein localization to chromatin (part of brown fat cell differentiation) [GO_REF:0000024]
   directly positively regulates (+) step 3 (mediator complex transcription coactivator activity) [GO_REF:0000024]
3. transcription coactivator activity, enabled by mediator complex [PMID 15989967]
   occurs in: chromatin [PMID 15989967]
   part of: RNA polymerase II preinitiation complex assembly (part of positive regulation of brown fat cell differentiation) [PMID 15989967]
4. transcription corepressor activity, enabled by PRDM16 [GO_REF:0000024]
   input: EHMT1 [GO_REF:0000024]
   occurs in: chromatin [GO_REF:0000024]
   part of: protein localization to chromatin (part of brown fat cell differentiation) [GO_REF:0000024]
   directly positively regulates (+) step 6 (EHMT1 histone H3K9me2 methyltransferase activity) [GO_REF:0000024]; step 5 (EHMT1 histone H3K9 trimethyltransferase activity) [GO_REF:0000024]
5. histone H3K9 trimethyltransferase activity, enabled by EHMT1 [GO_REF:0000024]
   occurs in: chromatin [GO_REF:0000024]
   part of: negative regulation of white fat cell differentiation [GO_REF:0000024]
6. histone H3K9me2 methyltransferase activity, enabled by EHMT1 [GO_REF:0000024]
   occurs in: chromatin [GO_REF:0000024]
   part of: negative regulation of white fat cell differentiation [GO_REF:0000024]